MMRN1 (Homo sapiens): relations recorded in Comparative Toxicogenomics Database
Gene-to-gene relations here were derived automatically, often by joining two papers through a shared chemical. They need not mean that one gene acts on the other.

MMRN1 has its expression controlled by NOG [PMID 27188386].
MMRN1 is affected by 2,2',4,4'-Tetrabromodiphenyl ether [PMID 31173147, 31675489]; 2,4,6-tribromophenol [PMID 31675489]; 2,4-dibromophenyl 2,4,6-tribromophenyl ether [PMID 31675489]; 3,3',5,5'-tetrabromobisphenol A [PMID 31675489]; CGP 52608 [PMID 28238834]; all-trans-retinoic acid [PMID 21934132]; benzo[a]pyrene [PMID 27901495]; cobalt dichloride [PMID 19320972]; decabromodiphenyl ether [PMID 31675489]; dorsomorphin [PMID 27188386]; medroxyprogesterone acetate [PMID 20843944]; phenylmercury acetate [PMID 26272509, 27188386]; progesterone [PMID 21540246]; sodium arsenite [PMID 24516582]; trichostatin A [PMID 24935251, 26272509, 27188386]; valproic acid [PMID 23179753, 24383497, 25979313, 26272509, 27188386, 35594946].
MMRN1 is in a complex with RORA.